CTP biosynthesis via de novo pathway in Tropheryma whipplei (strain Twist) (Whipple's bacillus)

Class: Pyrimidine metabolism

Sub-pathway: UDP from UMP (UMPK route)
Step 1 of 1: Uridylate kinase, gene pyrH (TWT_447), UniProt Q83G72, EC 2.7.4.22
  UMP + ATP = UDP + ADP [RHEA:24400]
  Regulation: Inhibited by UTP.
  Location: Cytoplasm
  Evidence for the pathway: by sequence model

Sub-pathway: CTP from UDP
Step 2 of 2: CTP synthase, gene pyrG (TWT_100), UniProt Q83GX8, EC 6.3.4.2
  UTP + L-glutamine + ATP + H2O = CTP + L-glutamate + ADP + phosphate + 2 H(+) [RHEA:26426]
  L-glutamine + H2O = L-glutamate + NH4(+) [RHEA:15889]
  UTP + NH4(+) + ATP = CTP + ADP + phosphate + 2 H(+) [RHEA:16597]
  Regulation: Allosterically activated by GTP, when glutamine is the substrate; GTP has no effect on the reaction when ammonia is the substrate. The allosteric effector GTP functions by stabilizing the protein conformation that binds the tetrahedral intermediate(s) formed during glutamine hydrolysis. Inhibited by the product CTP, via allosteric rather than competitive inhibition.
  Function: Catalyzes the ATP-dependent amination of UTP to CTP with either L-glutamine or ammonia as the source of nitrogen. Regulates intracellular CTP levels through interactions with the four ribonucleotide triphosphates.
  Evidence for the pathway: by sequence model
